EC 2.4.1.207: xyloglucan:xyloglucosyl transferase (BRENDA) (part 1 of 15)
Reaction: breaks a beta-(1->4) bond in the backbone of a xyloglucan and transfers the xyloglucanyl segment on to O-4 of the non-reducing terminal glucose residue of an acceptor, which can be a xyloglucan or an oligosaccharide of xyloglucan
Class: Transferases > Glycosyltransferases > Hexosyltransferases
Synonyms: AtXTH12, AtXTH13, AtXTH17, AtXTH18, AtXTH19, AtXTH20, AtXTH21, AtXTH24, BR1, BXET, DcXET1, DcXET2, DcXTH1, DcXTH2, DcXTH3, DcXTH4, DKXTH1, DKXTH2, DlXET1, DlXET2, DlXET3, endo-transglycosylase, endo-xyloglucan transferase, endo-xyloglucanase, endoxyloglucan transferase, EXGT, EXT, GenBank L46792-derived protein GI 950299, GenBank X93173-derived protein GI 1890573, GenBank X93174-derived protein GI 1890575, Genbank X93175-derived protein GI 1890577, GenBank Z97335-derived protein GI, GhXTH1, GhXTH2, GhXTH3, group 3 XTH, GXET, HTG, HvXET3, HvXET4, HvXET6, LeXET2, MdXTH1, MdXTH10, MdXTH11, MdXTH14, MdXTH3, MdXTH5, MdXTH6, MdXTH7, MdXTH8, MdXTH9, mixed-linkage beta-glucan:xyloglucan endotransglucosylase, MLG:xyloglucan endotransglucosylase, More, MXE, NXET, NXG1, PttXET, PttXET16-34, PttXET16A, SIXTH, SIXTH12, SkXTH1, SlXET4, SlXTH1, SlXTH10, SlXTH11, SlXTH12, SlXTH2, SlXTH3, SlXTH4, SlXTH5, SlXTH6, SlXTH7, SlXTH8, SlXTH9, tXET-B1, tXET-B2, XET, XET(6.3), XET/H, XET/XTH, XET02, XET16-34, XET16A, XET3, XET4, XET5, XET6, XTH, XTH/XET, XTH1, XTH10, XTH11, XTH12, XTH13, XTH14, XTH15, XTH18, XTH19, XTH2, XTH20, XTH24, XTH26, XTH28, XTH3, XTH31, XTH33, XTH4, XTH5, XTH6, XTH7, XTH8, XTH9, xyloglucan endo-transglucosylase, xyloglucan endo-transglycosylase, xyloglucan endo-transglycosylase/hydrolase, xyloglucan endo-transglycosylase/xyloglucan endo-transglycosylase/hydrolase, xyloglucan endo-transglycosylases/hydrolase, xyloglucan endotransglucosylase, xyloglucan endotransglucosylase 16A, xyloglucan endotransglucosylase/endohydrolase, xyloglucan endotransglucosylase/hydrolase, xyloglucan endotransglycosylase, xyloglucan endotransglycosylase (Actinia deliciosa strain Hayward pericarp clone AdXET-5 gene XET precursor), xyloglucan endotransglycosylase (Arabidopsis thaliana gene TCH4 precursor reduced), xyloglucan endotransglycosylase (barley clone PM5 gene HVPM5), xyloglucan endotransglycosylase (barley clone XEA gene HVXEA), xyloglucan endotransglycosylase (barley clone XEB gene HVXEB), xyloglucan endotransglycosylase 16A, xyloglucan endotransglycosylase-related protein XTR-7 (Arabidopsis thaliana), xyloglucan endotransglycosylase/hydrolase, xyloglucan endotransglycosylase/hydrolase1, xyloglucan endotransglycosylation activity, xyloglucan hydrolase, xyloglucan recombinase, xyloglucan X93174-derived protein GI 1890575, xyloglucan xyloglucosyl transferase, xyloglucan xyloglucosyl transferases, xyloglucan-specific endo-(1->4)-beta-D-glucanase, xyloglucan:xyloglucanotransferase, xyloglucanase 1, xyloglucanotransferase, xyloglucan (xyloglucan donor), xyloglucanotransferase, xyloglucan (xyloglucan donor) (Actinia chinensis clone AdXET-5 gene XET precursor), xyloglucanotransferase, xyloglucan (xyloglucan donor) (Arabidopsis thaliana gene TCH4 precursor reduced), xyloglucanotransferase, xyloglucan (xyloglucan donor) (barley clone PM5 gene HVPM5), xyloglucanotransferase, xyloglucan (xyloglucan donor) (barley clone XEA gene HVXEA), xyloglucanotransferase, xyloglucan (xyloglucan donor) (barley clone XEB gene HVXEB), ZmXTH1

Protein:
- Acer pseudoplatanus, Allium schoenoprasum, Anthriscus sylvestris, Bromus erectus, Holcus lanatus, Lupinus polyphyllus, Marchantia polymorpha, Mnium hornum, Pisum sativum, Taraxacum officinale, Zea mays, Vigna angularis, Tropaeolum majus, Arabidopsis sp., Lens culinaris, Phaseolus vulgaris, Tamarindus indica, Populus alba, Apium sp., Nicotiana tabacum, Solanum lycopersicum, Adiantum capillus-veneri, Aloe sp., Anthurium upalaense, Anthurium willdenowii, Arabidopsis thaliana, Asphodelus fistulosus, Azolla sp., Blumenbachia hieronymi, Briza maxima, Canna indica, Cenchrus ciliaris, Centaurea benedicta, Chaenorhinum minus, Chamaedorea elegans, Cistanthe grandiflora, Cochlearia officinalis, Commelina nilagirica, Convallaria majalis, Cyperus prolifer, Dracaena draco, Elsholtzia ciliata, Euphorbia helioscopia, Helianthus annuus, Iris pseudacorus, Juncus effusus, Lactuca perennis, Lemna minor, Leptochilus pteropus, Linum usitatissimum, Luzula luzuloides, Musa x paradisiaca, Peperomia rotundifolia, Picea abies, Pinus radiata, Pothomorphe petalta, Pteris cretica, Scabiosa atropurpurea, Selaginella sp., Taxus baccata, Tradescantia zebrina, Triticum dicoccum, Typha angustifolia, Typha latifolia, Medicago truncatula, Populus tremula x Populus tremuloides, Capsicum annuum, Lotus japonicus, Betula pendula, Gerbera hybrid cultivar, Oryza sativa, Selaginella kraussiana, Coleochaete scutata, Equisetum arvense, Equisetum fluviatile, Equisetum hyemale, Equisetum scirpoides, Equisetum telmateia, Equisetum variegatum, Dimocarpus longan, Populus trichocarpa, no activity in Pichia pastoris, Petroselinum sp., Cuscuta reflexa, Populus tremula [Fry 1992, Nishitani 1992, de Silva 1993, Fry 1997, Fanutti 1993, Sulova 1995, Fanutti 1996, Takeda 1996, Baran 2000, Steele 2001, Rose 2002, Vissenberg 2003, Maldonado-Mendoza 2005, Bollok 2005, Saura-Valls 2006, Gustavsson 2005, Mohand 2006, Cho 2006, Maekawa 2005, Toikkanen 2007, Cui 2005, Van Sandt 2007a, Divol 2007, Saura-Valls 2008, Fry 2008]
- further papers [Feng 2008, Mark 2008, Schroeder 2009, Maris 2009, Stratilova 2010, Xu 2010, Mohler 2013, Nishikubo 2011, Shi 2015a, Chormova 2015, Shi 2015b, Olsen 2016, Olsen 2017, Nguyen-Phan 2019, Ruprecht 2018, Kuluev 2018]
- 2 isoenzymes, one of which is seed specific; Tropaeolum majus [Sulova 2003b]
- 2 isoenzymes: sXET and eXET; Tropaeolum majus [Sulova 2003a]
- 3 insect-cell-produced XETs: EXGT, TCH4 and MERI-5, EXGT belongs to XET class I, TCH4 and MERI-5 to XET class II; Arabidopsis thaliana [Steele 2001]
- 4 isoenzymes: M35, M45, M55a, M55b; Vigna radiata var. radiata [Steele 2001]
- Bojer; Ipomoea purpurea, Ipomoea purpurea Bojer [Vissenberg 2003]
- C.C. Gmel; Festuca myuros [Vissenberg 2003]
- Carr.; Cedrus atlantica, Cedrus atlantica Carr. [Vissenberg 2003]
- Dianthus caryophyllus L.; Dianthus caryophyllus [Song 2007]
- Fernald; Beckmannia syzigachne, Beckmannia syzigachne Fernald [Vissenberg 2003]
- Glauca; Pinus parviflora, Pinus parviflora Glauca [Vissenberg 2003]
- Hill; Crocus vernus, Crocus vernus Hill [Vissenberg 2003]
- NXG1 is a member of XET class III; Tropaeolum majus [Steele 2001]
- Nees; Callistephus chinensis [Vissenberg 2003]
- Phaseolus vulgaris L.; Phaseolus vulgaris [Alonso-Simon 2007]
- Regel; Pitcairnia imbricata [Vissenberg 2003]
- SR-1; Nicotiana tabacum, Nicotiana tabacum SR-1 [Vissenberg 2003]
- Ser.; Trigonella caerulea, Trigonella caerulea Ser. [Vissenberg 2003]
- Snow White; Chamaecyparis sp. [Vissenberg 2003]
- TCH4, member of the XET-related gene family; Arabidopsis thaliana [Purugganan 1997]
- Top Point; Chamaecyparis thyoides [Vissenberg 2003]
- arrowhead; Sagittaria pygmaea [Ookawara 2005]
- at least 4 isozymes; Cucumis sativus [Farkas 2005]
- azuki bean; Vigna angularis [Rose 2002, Kaku 2004]
- cabbage, no isozymes, single enzyme; Lactuca sativa ssp. capitata [Farkas 2005]
- cauliflower; Brassica oleracea [Fry 1997, Takeda 2004]
- cauliflower; distinct isoforms; Brassica oleracea [Steele 1999]
- cauliflower; isoenzyme C45a; Brassica oleracea [Steele 2001]
- cauliflower; var. botrytis, 2 isoenzymes: C30, C45; Brassica oleracea [Steele 2000]
- celery; Apium sp., Apium graveolens [Fry 1997, Divol 2007]
- chickpea; Cicer arietinum [Jimenez 2006]
- cultivar Ailsa Craig, formerly Lycopersicon esculentum; Solanum lycopersicum [Saladie 2006]
- cultivar Clipper; Hordeum vulgare [Hrmova 2007]
- cultivar F153; cultivar MD2; Ananas comosus [Li 2019]
- cv. Ailsa Craig; Solanum lycopersicum [Fry 1992]
- cv. Alaska; Pisum sativum [Lorences 1993]
- cv. Canadian Wonder; Phaseolus vulgaris [Lorences 1993]
- cv. Goldshine orange; Tropaeolum majus [Sulova 2001]
- cv. Hawaii 4; Fragaria vesca [Witasari 2019]
- cv. Morex; Hordeum vulgare [Fu 2019]
- cv. Murrieta; Solanum lycopersicum [Arrowsmith 1995]
- cv. Tyrkys; Pisum sativum [Sulova 2001]
- ecotype Columbia; Arabidopsis thaliana [Vissenberg 2005]
- ecotype Columbia; TCH4, member of the XET-related gene family; Arabidopsis thaliana [Antosiesicz 1997]
- ecotype Columbia; systematic nomenclature of the XTH gene family with 3 subfamilies; Arabidopsis thaliana [Rose 2002]
- gene PtxtXET16-34; Populus tremula x Populus tremuloides [Mark 2011]
- green pepper, no isozymes, single enzyme; Piper sp. [Farkas 2005]
- isozymes GhXTH1, GhXTH2 and GhXTH3; Gossypium hirsutum, Gossypium hirsutum Coker 312 [Lee 2010]
- leek, at least 4 isozymes; Allium ampeloprasum [Farkas 2005]
- mung bean; Vigna radiata var. radiata [Fry 1997]
- mung bean; Vigna radiata; 4 isoenzymes: M35, M45, M55a, M55b; Vigna radiata var. radiata [Steele 2000]
- mung bean; distinct isoforms; Vigna radiata var. radiata [Steele 1999]
- mustard; Sinapis sp. [Fry 1997]
- no isozymes, single enzyme; Daucus carota [Farkas 2005]
- ripe kiwifruit, [A. Chev.] C.F. Liang et A.R. Ferguson var. deliciosa cv. Hayward, 6 isoenzymes: AdXET1-6 gene family; Actinidia deliciosa [Schröder 1998]
- spinach; Spinacia oleracea [Rose 2002]
- subs. Pratensis; Tragopodon pratensis [Vissenberg 2003]
- subsp. Flacca; Carex flacca [Vissenberg 2003]
- tobacco bright yellow-2; Nicotiana tabacum [Yokoyama 2001]
- tremuloides; Populus tremula [Johansson 2003]
- var. Feltham First and Pilot; Pisum sativum [Potter 1993]
- var. Fiery Festival, 2 enzyme forms encoded by the genes XET1 and NXG1; Tropaeolum majus [Rose 1996]
- var. Goldshine orange, at least 5 isozymes; Tropaeolum majus [Farkas 2005]
- var. Tyrkys, no isozymes, single enzyme; Pisum sativum [Farkas 2005]
- variant 79/BH47; Gossypium arboreum [Michailidis 2009]
- variant Ulbrich; Gossypium raimondii [Michailidis 2009]
- A0A023HJJ7 (i.e. Sinopodophyllum hexandrum, collected from the alpine zone of Koksar, Western Himalayan region, gene XET1); Sinopodophyllum hexandrum [Dogra 2016]
- A0A059SVJ4; Pinus radiata [Morales-Quintana 2019]
- A0A059SVJ4 (or Pinus insignis, gene PrXTH1); Pinus radiata [Valenzuela 2014]
- A0A067XSJ2, XTH1 (G5DAC6), XTH2 (G5DAC7), XTH3 (G5DAC8), XTH4 (G5DAC9) (A0A067XSJ2: cv. Fuping Jianshi, cv. Ganmaokui; XTH1 (G5DAC6): cv. Fuping Jianshi, cv. Ganmaokui; XTH2 (G5DAC7): cv. Fuping Jianshi, cv. Ganmaokui; XTH3 (G5DAC8): cv. Fuping Jianshi, cv. Ganmaokui; XTH4 (G5DAC9): cv. Fuping Jianshi, cv. Ganmaokui); Diospyros kaki [Han 2015a]
- A0A0K2WA62 (bifunctional xyloglucan endotransglucosylase and mixed-linkage glucan:xyloglucan endotransglucosylase, ratio of the activities is 1:7, respectively); Equisetum fluviatile [Simmons 2015]
- A0A2L0E8U4, A0A2L0E8V5; Populus tomentosa [Jiang 2020]
- C0IRG0, C0IRG2, C0IRH1; Actinidia eriantha [Atkinson 2009]
- C0IRG1 (fragment); Actinidia setosa [Atkinson 2009]
- C0IRG3, C0IRG4, C0IRG5, C0IRG6, C0IRG7, C0IRG9, C0IRH2; Actinidia deliciosa [Atkinson 2009]
- C0IRG8; Actinidia hemsleyana [Atkinson 2009]
- C0IRH0; Actinidia chinensis [Atkinson 2009]
- C0IRH4, C0IRH6, C0IRH7, C0IRH8, C0IRH9, C0IRI0, C0IRI1, C0IRI2, C0IRI3, C0IRI4, XET02 (Q8GTJ0) (C0IRH4: cultivar Royal Gala; C0IRH6: isozyme XTH3; cultivar Royal Gala; C0IRH7: isozyme XTH4; cultivar Royal Gala; C0IRH8: isozyme XTH5; cultivar Royal Gala; C0IRH9: isozyme XTH6; cultivar Braeburn; C0IRI0: isozyme XTH7; cultivar Royal Gala; C0IRI1: isozyme XTH8; cultivar M.9; C0IRI2: isozyme XTH9; cultivar Royal Gala; C0IRI3: isozyme XTH10; cultivar Royal Gala; C0IRI4: isozyme XTH11; cultivar Royal Gala; XET02 (Q8GTJ0): isozyme XTH2; cultivar Braeburn); Malus domestica [Atkinson 2009]
- C0IRH4, C0IRH6, C0IRH7, C0IRH8, C0IRH9, C0IRI0, C0IRI1, C0IRI2, C0IRI3, C0IRI4, XET02 (Q8GTJ0) (C0IRH4: var. Golden, gene MdXTH1; C0IRH6: var. Golden, gene MdXTH3; C0IRH7: var. Golden, gene MdXTH4; C0IRH8: var. Golden, gene MdXTH5; C0IRH9: var. Golden, gene MdXTH6; C0IRI0: var. Golden, gene MdXTH7; C0IRI1: var. Golden, gene MdXTH8; C0IRI2: var. Golden, gene MdXTH9; C0IRI3: var. Golden, gene MdXTH10; C0IRI4: var. Golden, gene MdXTH11; XET02 (Q8GTJ0): var. Golden, gene XET02); Malus domestica [Munoz-Bertomeu 2013]
- D5HP43; Fragaria chiloensis [Morales-Quintana 2020]
- DcXTH3 (D7URZ0), DcXTH4 (D7URZ1), DcXTH2 (D7US89), XTH1 (Q1PCS6) (DcXTH3 (D7URZ0): DcXTH3; four XTH genes DcXTH1-DcXTH4; DcXTH4 (D7URZ1): DcXTH4; four XTH genes DcXTH1-DcXTH4; DcXTH2 (D7US89): DcXTH2; four XTH genes DcXTH1-DcXTH4; XTH1 (Q1PCS6): DcXTH1; four XTH genes DcXTH1-DcXTH4); Dianthus caryophyllus, Dianthus caryophyllus Light Pink Barbara [Harada 2011]
- O65734; Cicer arietinum [Romo 2005]
- Os06g0697000 (Q5Z6G7), Q5Z6H1, Os06g0696400 (Q5Z6H3), Q6ZAN9, XTH8 (Q76BW5), Os10g0577500 (Q7XBU8) (isozymes XTH2-XTH4, XTH6, XTH7, XTH9, XTH13-XTH16, XTH19, XTH20, and XTH22-XTH29; Os06g0697000 (Q5Z6G7): isozymes XTH10, XTH11, XTH12, and XTH18; isozymes XTH10, XTH11, XTH12, and XTH18; Q5Z6H1: isozymes XTH10, XTH11, XTH12, and XTH18; isozymes XTH10, XTH11, XTH12, and XTH18; Os06g0696400 (Q5Z6H3): isozymes XTH10, XTH11, XTH12, and XTH18; isozymes XTH10, XTH11, XTH12, and XTH18; Q6ZAN9: isozyme XTH5; isozyme XTH5; XTH8 (Q76BW5): isozyme XTH1 and XTH21; isozymes XTH1 and XTH21; XTH8 (Q76BW5): isozymes XTH8 and XTH17; isozymes XTH8 and XTH17; Os10g0577500 (Q7XBU8): isozyme XTH25; isozyme XTH25); Oryza sativa [Yokoyama 2004]
- PsEXT (Q9FXQ4); Pisum sativum [Ruprecht 2018]
- XET02 (Q8GTJ0) (i.e. Pyrud malus, three apple cultivars, Fuji, Golden Delicious, and Taishanzaoxia; XET02 (Q8GTJ0): i.e. Pyrud malus, three apple cultivars, Fuji, Golden Delicious, and Taishanzaoxia); Malus domestica [Zhang 2017]
- XET16A (Q6YDN9); Brassica oleracea var. botrytis [Henriksson 2003]
- XET16A (Q6YDN9) (XET16A); Brassica oleracea var. botrytis [Sharples 2017]
- XET6 (B1P1S7), EXT (P93668) (XET6 (B1P1S7): isozyme XET6); Hordeum vulgare [Hrmova 2009]
- XET6 (B1P1S7), HVXEA (P93671), HVXEB (P93672); Hordeum vulgare [Vaaje-Kolstad 2010a]
- XET6 (B1P1S7), HVXEA (P93671), HVXEB (P93672) (XET6 (B1P1S7): HvXET6; HVXEA (P93671): HvXET3; HVXEB (P93672): HvXET4); Hordeum vulgare [Vaaje-Kolstad 2010b]
- xet6.3 (V5ZEF7); Tropaeolum majus [Stratilova 2019]
- XTH (P93349); Nicotiana tabacum [Miedes 2011]

References:
[Fry 1992] Fry, S.C.; Smith, R.C.; Renwick, K.F.; Martin, D.J.; Hodge, S.K.; Matthews, K.J. Xyloglucan endotransglycosylase, a new wall-loosening enzyme activity from plants (1992), Biochem. J., 282, 821-828.
[Nishitani 1992] Nishitani, K.; Tominaga, R. Endo-xyloglucan transferase, a novel class of glycosyltransferase that catalyzes transfer of a segment of xyloglucan molecule to another xyloglucan molecule (1992), J. Biol. Chem., 267, 21058-21064.
[Lorences 1993] Lorences, E.P.; Fry, S.C. Xyloglucan oligosaccharides with at least two alpha-D-xylose residues act as acceptor substrates for xyloglucan endotransglycosylase and promote the depolymerisation of xyloglucan (1993), Physiol. Plant., 88, 105-112.
[de Silva 1993] de Silva, J.; Jarman, C.D.; Arrowsmith, D.A.; Stronach, M.S.; Chengappa, S.; Sidebottom, C.; Reid, J.S.G. Molecular characterization of a xyloglucan-specific endo-(1-->4)-beta-D-glucanase (xyloglucan endo-transglycosylase) from nasturtium seeds (1993), Plant J., 3, 701-711.
[Fry 1997] Fry, S.C. Novel "dot-blot" assays for glycosyltransferases and glycosylhydrolases: Optimization for xyloglucan endotransglycosylase (XET) activity (1997), Plant J., 11, 1141-1150.
[Fanutti 1993] Fanutti, C.; Gidley, M.J.; Reid, J.S.G. Action of a pure xyloglucan endo-transglycosylase (formerly called xyloglucan-specific endo-(1-->4)-beta-D-glucanase) from the cotyledons of germinated nasturtium seeds (1993), Plant J., 3, 691-700.
[Schröder 1998] Schröder, R.; Atkinson, R.G.; Langenkämper, G.; Redgwell, R.J. Biochemical and molecular characterisation of xyloglucan endotransglycosylase from ripe kiwifruit (1998), Planta, 204, 242-251.
[Purugganan 1997] Purugganan, M.M.; Braam, J.; Fry, S.C. The Arabidopsis TCH4 xyloglucan endotransglycosylase. Substrate specificity, pH optimum, and cold tolerance (1997), Plant Physiol., 115, 181-190.
[Antosiesicz 1997] Antosiesicz, D.M.; Purugganan, M.M.; Polisensky, D.H.; Braam, J. Cellular localization of Arabidopsis xyloglucan endotransglycosylase-related proteins during development and after wind stimulation (1997), Plant Physiol., 115, 1319-1328.
[Rose 1996] Rose, J.K.C.; Brummell, D.A.; Bennett, A.B. Two divergent xyloglucan endotransglycosylases exhibit mutually exclusive patterns of expression in nasturtium (1996), Plant Physiol., 110, 493-499.
[Potter 1993] Potter, I.; Fry, S.C. Xyloglucan endotransglycosylase activity in pea internodes. Effects of applied gibberellic acid (1993), Plant Physiol., 103, 235-241.
[Arrowsmith 1995] Arrowsmith, D.A.; de Silva, J. Characterisation of two tomato fruit-expressed cDNAs encoding xyloglucan endo-transglycosylase (1995), Plant Mol. Biol., 28, 391-403.
[Sulova 1995] Sulova, Z.; Lednicka, M.; Farkas, V. A colorimetric assay for xyloglucan-endotransglycosylase from germinating seeds (1995), Anal. Biochem., 229, 80-85.
[Fanutti 1996] Fanutti, C.; Gidley, M.J.; Reid, J.S.G Substrate subsite recognition of the xyloglucan endo-transglycosylase or xyloglucan-specific endo-(1-->4)-beta-D-glucanase from the cotyledons of germinated nasturtium (Tropaeolum majus L.) seeds (1996), Planta, 200, 221-228.
[Takeda 1996] Takeda, T.; Mitsuishi, Y.; Sakai, F.; Hayashi, T. Xyloglucan endotransglycosylation in suspension-cultured poplar cells (1996), Biosci. Biotechnol. Biochem., 60, 1950-1955.
[Johansson 2003] Johansson, P.; Denman, S.; Brumer, H.; Kallas, A.M.; Henriksson, H.; Bergfors, T.; Teeri, T.T.; Jones, T.A. Crystallization and preliminary x-ray analysis of a xyloglucan endotransglycosylase from Populus tremula * tremuloides (2003), Acta Crystallogr. Sect. D, 59, 535-537.
[Steele 2000] Steele, N.M.; Fry, S.C. Differences in catalytic properties between native isoenzymes of xyloglucan endotransglycosylase (XET) (2000), Phytochemistry, 54, 667-680.
[Yokoyama 2001] Yokoyama, R.; Nishitani, K. Endoxyloglucan transferase is localized both in the cell plate and in the secretory pathway destined for the apoplast in tobacco cells (2001), Plant Cell Physiol., 42, 292-300.
[Baran 2000] Baran, R.; Sulova, Z.; Stratilova, E.; Farkas, V. Ping-pong character of nasturtium-seed xyloglucan endotransglycosylase (XET) reaction (2000), Gen. Physiol. Biophys., 19, 427-440.
[Sulova 2003a] Sulova, Z.; Baran, R.; Farkas, V. Xyloglucan endotransglycosylase (XET) isoenzymes with different modes of action on xyloglucan (2003), 12th European Carbohydrate Symposium, Grenoble, France, July 6-11.
[Sulova 2001] Sulova, Z.; Baran, R.; Farkas, V. Release of complexed xyloglucan endotransglycosylase (XET) from plant cell walls by a transglycosylation reaction with xyloglucan-derived oligosaccharides (2001), Plant Physiol. Biochem., 39, 927-932.
[Steele 1999] Steele, N.M.; Fry, S.C. Purification of xyloglucan endotransglycosylases (XETs): A generally applicable and simple method based on reversible formation of an enzyme-substrate complex (1999), Biochem. J., 340, 207-211.
[Steele 2001] Steele, N.M.; Sulova, Z.; Campbell, P.; Braam, J.; Farkas, V.; Fry, S.C. Ten isoenzymes of xyloglucan endotransglycosylase from plant cell walls select and cleave the donor substrate stochastically (2001), Biochem. J., 355, 671-679.
[Rose 2002] Rose, J.K.C.; Braam, J.; Fry, S.C.; Nishitani, K. The XTH family of enzymes involved in xyloglucan endotransglucosylation and endohydrolysis: Current perspectives and a new unifying nomenclature (2002), Plant Cell Physiol., 43, 1421-1435.
[Vissenberg 2003] Vissenberg, K.; Van Sandt, V.; Fry, S.C.; Verbelen, J.P. Xyloglucan endotransglucosylase action is high in the root elongation zone and in the trichoblasts of all vascular plants from Selaginella to Zea mays (2003), J. Exp. Bot., 54, 335-344.
[Henriksson 2003] Henriksson, H.; Denman, S.E.; Campuzano, I.D.; Ademark, P.; Master, E.R.; Teeri, T.T.; Brumer, H. N-linked glycosylation of native and recombinant cauliflower xyloglucan endotransglycosylase 16A (2003), Biochem. J., 375, 61-73.
[Kaku 2004] Kaku, T.; Tabuchi, A.; Wakabayashi, K.; Hoson, T. Xyloglucan oligosaccharides cause cell wall loosening by enhancing xyloglucan endotransglucosylase/hydrolase activity in azuki bean epicotyls (2004), Plant Cell Physiol., 45, 77-82.
[Yokoyama 2004] Yokoyama, R.; Rose, J.K.; Nishitani, K. A surprising diversity and abundance of xyloglucan endotransglucosylase/hydrolases in rice. Classification and expression analysis (2004), Plant Physiol., 134, 1088-1099.
[Sulova 2003b] Sulova, Z.; Baran, R.; Farkas, V. Divergent modes of action on xyloglucan of two isoenzymes of xyloglucan endo-transglycosylase from Tropaeolum majus (2003), Plant Physiol. Biochem., 41, 431-437.
[Farkas 2005] Farkas, V.; Ait-Mohand, F.; Stratilova, E. Sensitive detection of transglycosylating activity of xyloglucan endotransglycosylase/hydrolase (XTH) after isoelectric focusing in polyacrylamide gels (2005), Plant Physiol. Biochem., 43, 431-435.
[Takeda 2004] Takeda, T.; Fry, S.C. Control of xyloglucan endotransglucosylase activity by salts and anionic polymers (2004), Planta, 219, 722-732.
[Maldonado-Mendoza 2005] Maldonado-Mendoza, I.E.; Dewbre, G.R.; Blaylock, L.; Harrison, M.J. Expression of a xyloglucan endotransglucosylase/hydrolase gene, Mt-XTH1, from Medicago truncatula is induced systemically in mycorrhizal roots (2005), Gene, 345, 191-197.
[Saladie 2006] Saladie, M.; Rose, J.K.; Cosgrove, D.J.; Catala, C. Characterization of a new xyloglucan endotransglucosylase/hydrolase (XTH) from ripening tomato fruit and implications for the diverse modes of enzymic action (2006), Plant J., 47, 282-295.
[Romo 2005] Romo, S.; Jimenez, T.; Labrador, E.; Dopico, B. The gene for a xyloglucan endotransglucosylase/hydrolase from Cicer arietinum is strongly expressed in elongating tissues (2005), Plant Physiol. Biochem., 43, 169-176.
[Ookawara 2005] Ookawara, R.; Satoh, S.; Yoshioka, T.; Ishizawa, K. Expression of alpha-expansin and xyloglucan endotransglucosylase/hydrolase genes associated with shoot elongation enhanced by anoxia, ethylene and carbon dioxide in arrowhead (Sagittaria pygmaea Miq.) tubers (2005), Ann. Bot., 96, 693-702.
[Bollok 2005] Bollok, M.; Henriksson, H.; Kallas, A.; Jahic, M.; Teeri, T.T.; Enfors, S.O. Production of poplar xyloglucan endotransglycosylase using the methylotrophic yeast Pichia pastoris (2005), Appl. Biochem. Biotechnol., 126, 61-77.
[Saura-Valls 2006] Saura-Valls, M.; Faure, R.; Ragas, S.; Piens, K.; Brumer, H.; Teeri, T.T.; Cottaz, S.; Driguez, H.; Planas, A. Kinetic analysis using low-molecular mass xyloglucan oligosaccharides defines the catalytic mechanism of a Populus xyloglucan endotransglycosylase (2006), Biochem. J., 395, 99-106.
[Gustavsson 2005] Gustavsson, M.T.; Persson, P.V.; Iversen, T.; Martinelle, M.; Hult, K.; Teeri, T.T.; Brumer, H. Modification of cellulose fiber surfaces by use of a lipase and a xyloglucan endotransglycosylase (2005), Biomacromolecules, 6, 196-203.
[Mohand 2006] Mohand, F.A.; Farkas, V. Screening for hetero-transglycosylating activities in extracts from nasturtium (Tropaeolum majus) (2006), Carbohydr. Res., 341, 577-581.
[Cho 2006] Cho, S.K.; Kim, J.E.; Park, J.A.; Eom, T.J.; Kim, W.T. Constitutive expression of abiotic stress-inducible hot pepper CaXTH3, which encodes a xyloglucan endotransglucosylase/hydrolase homolog, improves drought and salt tolerance in transgenic Arabidopsis plants (2006), FEBS Lett., 580, 3136-3144.
[Hrmova 2007] Hrmova, M.; Farkas, V.; Lahnstein, J.; Fincher, G.B. A Barley xyloglucan xyloglucosyl transferase covalently links xyloglucan, cellulosic substrates, and (1,3;1,4)-beta-D-glucans (2007), J. Biol. Chem., 282, 12951-12962.
[Maekawa 2005] Maekawa, T.; Hayashi, M.; Murooka, Y. Root hair abundant genes LjRH101 and LjRH102 encode peroxidase and xyloglucan endotransglycosylase in Lotus japonicus (2005), J. Biosci. Bioeng., 99, 84-86.
[Toikkanen 2007] Toikkanen, J.H.; Niku-Paavola, M.L.; Bailey, M.; Immanen, J.; Rintala, E.; Elomaa, P.; Helariutta, Y.; Teeri, T.H.; Fagerstroem, R. Expression of xyloglucan endotransglycosylases of Gerbera hybrida and Betula pendula in Pichia pastoris (2007), J. Biotechnol., 130, 161-170.
[Cui 2005] Cui, D.; Neill, S.J.; Tang, Z.; Cai, W. Gibberellin-regulated XET is differentially induced by auxin in rice leaf sheath bases during gravitropic bending (2005), J. Exp. Bot., 56, 1327-1334.
[Jimenez 2006] Jimenez, T.; Martin, I.; Labrador, E.; Dopico, B. The immunolocation of a xyloglucan endotransglucosylase/hydrolase specific to elongating tissues in Cicer arietinum suggests a role in the elongation of vascular cells (2006), J. Exp. Bot., 57, 3979-3988.
[Van Sandt 2007a] Van Sandt, V.S.; Guisez, Y.; Verbelen, J.P.; Vissenberg, K. Xyloglucan endotransglycosylase/hydrolase (XTH) is encoded by a multi-gene family in the primitive vascular land plant Selaginella kraussiana (2007), Plant Biol., 9, 142-146.
[Divol 2007] Divol, F.; Vilaine, F.; Thibivilliers, S.; Kusiak, C.; Sauge, M.H.; Dinant, S. Involvement of the xyloglucan endotransglycosylase/hydrolases encoded by celery XTH1 and Arabidopsis XTH33 in the phloem response to aphids (2007), Plant Cell Environ., 30, 187-201.
[Vissenberg 2005] Vissenberg, K.; Oyama, M.; Osato, Y.; Yokoyama, R.; Verbelen, J.P.; Nishitani, K. Differential expression of AtXTH17, AtXTH18, AtXTH19 and AtXTH20 genes in Arabidopsis roots. Physiological roles in specification in cell wall construction (2005), Plant Cell Physiol., 46, 192-200.
[Song 2007] Song, L.; Wang, Y.; Lu, W.; Wu, G.; Jiang, Y.; Gao, H. Differential expressions of expansin and xyloglucan endotransglucosylase genes by adenosine triphosphate of cut carnation flowers during senescence (2007), Int. J. Agric. Res., 2, 945-951.
[Saura-Valls 2008] Saura-Valls, M.; Faure, R.; Brumer, H.; Teeri, T.T.; Cottaz, S.; Driguez, H.; Planas, A. Active-site mapping of a Populus xyloglucan endo-transglycosylase with a library of xylogluco-oligosaccharides (2008), J. Biol. Chem., 283, 21853-21863.
[Fry 2008] Fry, S.C.; Mohler, K.E.; Nesselrode, B.H.; Frankova, L. Mixed-linkage beta-glucan: xyloglucan endotransglucosylase, a novel wall-remodelling enzyme from Equisetum (horsetails) and charophytic algae (2008), Plant J., 55, 240-252.
[Feng 2008] Feng, H.; Zhong, Y.; Xie, H.; Chen, J.; Li, J.; Lu, W. Differential expression and regulation of longan XET genes in relation to fruit growth (2008), Plant Sci., 174, 32-37.
[Alonso-Simon 2007] Alonso-Simon, A.; Garcia-Angulo, P.; Encina, A.E.; Alvarez, J.M.; Acebes, J.L.; Hayashi, T. Increase in XET activity in bean (Phaseolus vulgaris L.) cells habituated to dichlobenil (2007), Planta, 226, 765-771.
[Michailidis 2009] Michailidis, G.; Argiriou, A.; Darzentas, N.; Tsaftaris, A. Analysis of xyloglucan endotransglycosylase/hydrolase (XTH) genes from allotetraploid (Gossypium hirsutum) cotton and its diploid progenitors expressed during fiber elongation (2009), J. Plant Physiol., 166, 403-416.
[Mark 2008] Mark, P.; Baumann, M.J.; Ekloef, J.M.; Gullfot, F.; Michel, G.; Kallas, A.M.; Teeri, T.T.; Brumer, H.; Czjzek, M. Analysis of nasturtium TmNXG1 complexes by crystallography and molecular dynamics provides detailed insight into substrate recognition by family GH16 xyloglucan endo-transglycosylases and endo-hydrolases (2008), Proteins, 75, 820-836.
[Schroeder 2009] Schroeder, R.; Atkinson, R.G.; Redgwell, R.J. Re-interpreting the role of endo-beta-mannanases as mannan endotransglycosylase/hydrolases in the plant cell wall (2009), Ann. Bot., 104, 197-204.
[Vaaje-Kolstad 2010a] Vaaje-Kolstad, G.; Farkas, V.; Fincher, G.B.; Hrmova, M. Barley xyloglucan xyloglucosyl transferases bind xyloglucan-derived oligosaccharides in their acceptor-binding regions in multiple conformational states (2010), Arch. Biochem. Biophys., 496, 61-68.
[Hrmova 2009] Hrmova, M.; Farkas, V.; Harvey, A.J.; Lahnstein, J.; Wischmann, B.; Kaewthai, N.; Ezcurra, I.; Teeri, T.T.; Fincher, G.B. Substrate specificity and catalytic mechanism of a xyloglucan xyloglucosyl transferase HvXET6 from barley (Hordeum vulgare L.) (2009), FEBS J., 276, 437-456.
[Maris 2009] Maris, A.; Suslov, D.; Fry, S.C.; Verbelen, J.P.; Vissenberg, K. Enzymic characterization of two recombinant xyloglucan endotransglucosylase/hydrolase (XTH) proteins of Arabidopsis and their effect on root growth and cell wall extension (2009), J. Exp. Bot., 60, 3959-3972.
[Stratilova 2010] Stratilova, E.; Ait-Mohand, F.; Rehulka, P.; Garajova, S.; Flodrova, D.; Rehulkova, H.; Farkas, V. Xyloglucan endotransglycosylases (XETs) from germinating nasturtium (Tropaeolum majus) seeds: Isolation and characterization of the major form (2010), Plant Physiol. Biochem., 48, 207-215.
[Atkinson 2009] Atkinson, R.; Johnston, S.; Yauk, Y.; Sharma, N.; Schroeder, R. Analysis of xyloglucan endotransglucosylase/hydrolase (XTH) gene families in kiwifruit and apple (2009), Postharvest Biol. Technol., 51, 149-157.
[Harada 2011] Harada, T.; Torii, Y.; Morita, S.; Onodera, R.; Hara, Y.; Yokoyama, R.; Nishitani, K.; Satoh, S. Cloning, characterization, and expression of xyloglucan endotransglucosylase/hydrolase and expansin genes associated with petal growth and development during carnation flower opening (2011), J. Exp. Bot., 62, 815-823.
[Vaaje-Kolstad 2010b] Vaaje-Kolstad, G.; Farkas, V.; Hrmova, M.; Fincher, G.B. Xyloglucan xyloglucosyl transferases from barley (Hordeum vulgare L.) bind oligomeric and polymeric xyloglucan molecules in their acceptor binding sites (2010), Biochim. Biophys. Acta, 1800, 674-684.
[Xu 2010] Xu, Q.; Ye, X.; Li, L.Y.; Cheng, Z.M.; Guo, H. Structural basis for the action of xyloglucan endotransglycosylases/hydrolases: insights from homology modeling (2010), Interdiscip. Sci., 2, 133-139.
[Miedes 2011] Miedes, E.; Zarra, I.; Hoson, T.; Herbers, K.; Sonnewald, U.; Lorences, E.P. Xyloglucan endotransglucosylase and cell wall extensibility (2011), J. Plant Physiol., 168, 196-203.
[Mark 2011] Mark, P.; Zhang, Q.; Czjzek, M.; Brumer, H.; Γ…gren, H. Molecular dynamics simulations of a branched tetradecasaccharide substrate in the active site of a xyloglucan endo-transglycosylase (2011), Mol. Simul., 37, 1001-1013.
[Mohler 2013] Mohler, K.E.; Simmons, T.J.; Fry, S.C. Mixed-linkage glucan:xyloglucan endotransglucosylase (MXE) re-models hemicelluloses in Equisetum shoots but not in barley shoots or Equisetum callus (2013), New Phytol., 197, 111-122.
[Nishikubo 2011] Nishikubo, N.; Takahashi, J.; Roos, A.A.; Derba-Maceluch, M.; Piens, K.; Brumer, H.; Teeri, T.T.; Stalbrand, H.; Mellerowicz, E.J. Xyloglucan endo-transglycosylase-mediated xyloglucan rearrangements in developing wood of hybrid aspen (2011), Plant Physiol., 155, 399-413.
[Lee 2010] Lee, J.; Burns, T.H.; Light, G.; Sun, Y.; Fokar, M.; Kasukabe, Y.; Fujisawa, K.; Maekawa, Y.; Allen, R.D. Xyloglucan endotransglycosylase/hydrolase genes in cotton and their role in fiber elongation (2010), Planta, 232, 1191-1205.
[Munoz-Bertomeu 2013] Munoz-Bertomeu, J.; Miedes, E.; Lorences, E.P. Expression of xyloglucan endotransglucosylase/hydrolase (XTH) genes and XET activity in ethylene treated apple and tomato fruits (2013), J. Plant Physiol., 170, 1194-1201.
[Shi 2015a] Shi, Y.Z.; Zhu, X.F.; Miller, J.G.; Gregson, T.; Zheng, S.J.; Fry, S.C. Distinct catalytic capacities of two aluminium-repressed Arabidopsis thaliana xyloglucan endotransglucosylase/hydrolases, XTH15 and XTH31, heterologously produced in Pichia (2015), Phytochemistry, 112, 160-169.
[Chormova 2015] Chormova, D.; Franková, L.; Defries, A.; Cutler, S.; Fry, S. Discovery of small molecule inhibitors of xyloglucan endotransglucosylase (XET) activity by high-throughput screening (2015), Phytochemistry, 117, 220-236.
[Simmons 2015] Simmons, T.; Mohler, K.; Holland, C.; Goubet, F.; Frankova¡, L.; Houston, D.; Hudson, A.; Meulewaeter, F.; Fry, S. Hetero-trans-beta-glucanase, an enzyme unique to Equisetum plants, functionalizes cellulose (2015), Plant J., 83, 753-769.
[Dogra 2016] Dogra, V.; Sharma, R.; Yelam, S. Xyloglucan endo-transglycosylase/hydrolase (XET/H) gene is expressed during the seed germination in Podophyllum hexandrum: a high altitude Himalayan plant (2016), Planta, 244, 205-215.
[Han 2015a] Han, Y.; Zhu, Q.; Zhang, Z.; Meng, K.; Hou, Y.; Ban, Q.; Suo, J.; Rao, J. Analysis of xyloglucan endotransglycosylase/hydrolase (XTH) genes and diverse roles of isoenzymes during persimmon fruit development and postharvest softening (2015), PLoS ONE, 10, e0123668.
[Valenzuela 2014] Valenzuela, C.; Ramos, P.; Carrasco, C.; Moya-Leon, M.; Herrera, R. Cloning and characterization of a xyloglucan endo-transglycosylase/hydrolase gene expressed in response to inclination in radiata pine seedlings (2014), Tree Genet. Genomes, 10, 1305-1315.
[Zhang 2017] Zhang, Z.; Wang, N.; Jiang, S.; Xu, H.; Wang, Y.; Wang, C.; Li, M.; Liu, J.; Qu, C.; Liu, W.; Wu, S.; Chen, X.; Chen, X. Analysis of the xyloglucan endotransglucosylase/hydrolase gene family during apple fruit ripening and softening (2017), J. Agric. Food Chem., 65, 429-434 .
[Sharples 2017] Sharples, S.C.; Nguyen-Phan, T.C.; Fry, S.C. Xyloglucan endotransglucosylase/hydrolases (XTHs) are inactivated by binding to glass and cellulosic surfaces, and released in active form by a heat-stable polymer from cauliflower florets (2017), J. Plant Physiol., 218, 135-143 .
[Shi 2015b] Shi, Y.; Zhu, X.; Miller, J.; Gregson, T.; Zheng, S.; Fry, S. Distinct catalytic capacities of two aluminium-repressed Arabidopsis thaliana xyloglucan endotransglucosylase/hydrolases, XTH15 and XTH31, heterologously produced in Pichia (2015), Phytochemistry, 112, 160-169 .
[Olsen 2016] Olsen, S.; Popper, Z.; Krause, K. Two sides of the same coin xyloglucan endotransglucosylases/hydrolases in host infection by the parasitic plant Cuscuta (2016), Plant Signal. Behav., 11, e1145336 .
[Olsen 2017] Olsen, S.; Krause, K. Activity of xyloglucan endotransglucosylases/hydrolases suggests a role during host invasion by the parasitic plant Cuscuta reflexa (2017), PLoS ONE, 12, e0176754 .
[Nguyen-Phan 2019] Nguyen-Phan, T.C.; Fry, S.C. Functional and chemical characterization of XAF a heat-stable plant polymer that activates xyloglucan endotransglucosylase/hydrolase (XTH) (2019), Ann. Bot., 124, 131-148 .
[Ruprecht 2018] Ruprecht, C.; Dallabernardina, P.; Smith, P.; Urbanowicz, B.; Pfrengle, F. Analyzing xyloglucan endotransglycosylases by incorporating synthetic oligosaccharides into plant cell walls (2018), ChemBioChem, 19, 793-798 .
[Li 2019] Li, Q.; Li, H.; Yin, C.; Wang, X.; Jiang, Q.; Zhang, R.; Ge, F.; Chen, Y.; Yang, L. Genome-wide identification and characterization of xyloglucan endotransglycosylase/hydrolase in ananas comosus during development (2019), Genes (Basel), 10, 537 .
[Jiang 2020] Jiang, Y.; Li, Y.; Lu, C.; Tang, Y.; Jiang, X.; Gai, Y. Isolation and characterization of Populus xyloglucan endotransglycosylase/hydrolase (XTH) involved in osmotic stress responses (2020), Int. J. Biol. Macromol., 155, 1277-1287 .
[Morales-Quintana 2020] Morales-Quintana, L.; Beltran, D.; Mendez-Yanez, A.; Valenzuela-Riffo, F.; Herrera, R.; Moya-Leon, M.A. Characterization of FcXTH2, a novel xyloglucan endotransglycosylase/hydrolase enzyme of chilean strawberry with hydrolase activity (2020), Int. J. Mol. Sci., 21, 3380 .
[Fu 2019] Fu, M.M.; Liu, C.; Wu, F. Genome-wide identification, characterization and expression analysis of xyloglucan endotransglucosylase/hydrolase genes family in barley (Hordeum vulgare) (2019), Molecules, 24, 1935 .
[Witasari 2019] Witasari, L.D.; Huang, F.C.; Hoffmann, T.; Rozhon, W.; Fry, S.C.; Schwab, W. Higher expression of the strawberry xyloglucan endotransglucosylase/hydrolase genes FvXTH9 and FvXTH6 accelerates fruit ripening (2019), Plant J., 100, 1237-1253 .
[Stratilova 2019] Stratilova, B.; Firakova, Z.; Klaudiny, J.; Sestak, S.; Kozmon, S.; Strouhalova, D.; Garajova, S.; Ait-Mohand, F.; Horvathova, A.; Farkas, V.; Stratilova, E.; Hrmova, M. Engineering the acceptor substrate specificity in the xyloglucan endotransglycosylase TmXET6.3 from nasturtium seeds (Tropaeolum majus L.) (2019), Plant Mol. Biol., 100, 181-197 .
[Morales-Quintana 2019] Morales-Quintana, L.; Carrasco-Orellana, C.; Beltran, D.; Moya-Leon, M.A.; Herrera, R. Molecular insights of a xyloglucan endo-transglycosylase/hydrolase of radiata pine (PrXTH1) expressed in response to inclination kinetics and computational study (2019), Plant Physiol. Biochem., 136, 155-161 .
[Kuluev 2018] Kuluev, B.; Berezhneva, Z.; Knyazev, A.; Nikonorov, Y.; Chemeris, A. Role of PtrXTH1 and PnXTH1 genes encoding xyloglucan endo-transglycosylases in regulation of growth and adaptation of plants to stress factors (2018), Russ. J. Plant Physiol., 65, 38-48 .